OptFlux repository model Arabidopsis_core_model: im-/export
Organism: Arabidopsis thaliana
1 reaction.

Boundary reactions, cytosol, both ways: H+, proton.